pazopanib
Type: chemical
Organism: Homo sapiens
Identifier: CHEBI:71219

Targets:
- pazopanib (chemical) down-regulates the activity of CSF1R by chemical inhibition. PMID 18620382
- pazopanib (chemical) down-regulates the activity of FGFR1 by chemical inhibition. PMID 18620382
- pazopanib (chemical) down-regulates the activity of FLT1 by chemical inhibition. PMID 18620382, PMID 22037378
- pazopanib (chemical) down-regulates the activity of FLT4 by chemical inhibition. PMID 18620382, PMID 22037378
- pazopanib (chemical) down-regulates the activity of KDR by chemical inhibition. PMID 18620382, PMID 22037378
- pazopanib (chemical) down-regulates the activity of KIT by chemical inhibition. PMID 18620382
- pazopanib (chemical) down-regulates the activity of PDGFRB by chemical inhibition. PMID 18620382